G cgb00750 in Corynebacterium glutamicum ATCC 13032
Subsystem of iCBG21FR (BioModels MODEL2102050001), a genome-scale metabolic model of Corynebacterium glutamicum ATCC 13032. It holds 8 reactions and 7 genes.

reaction | equation | compartment | EC | gene rule | PMID
Hydroxymethylpyrimidine kinase (ATP) | 4-Amino-5-hydroxymethyl-2-methylpyrimidine + ATP -> 4-Amino-2-methyl-5-phosphomethylpyrimidine + H+ + ADP | cytosol | 2.7.1.49 | lcl_NC_006958_1_prot_WP_011013969_1_886 or lcl_NC_006958_1_prot_WP_011014382_1_1422 or lcl_NC_006958_1_prot_WP_011015616_1_2941 | -
Phosphomethylpyrimidine kinase | 4-Amino-2-methyl-5-phosphomethylpyrimidine + ATP -> ADP + 2-Methyl-4-amino-5-hydroxymethylpyrimidine diphosphate | cytosol | 2.7.4.7 | lcl_NC_006958_1_prot_WP_011014382_1_1422 or lcl_NC_006958_1_prot_WP_011015616_1_2941 | -
Pyridoxal-5-phosphate synthase | Glyceraldehyde 3-phosphate + L-Glutamine + Alpha-D-Ribose 5-phosphate -> L-Glutamate + Pyridoxal 5'-phosphate + Phosphate + H+ + 3 H2O | cytosol | - | lcl_NC_006958_1_prot_WP_003858119_1_764 or lcl_NC_006958_1_prot_WP_011013889_1_765 | -
Phosphoserine transaminase | L-Glutamate + 3-Phosphohydroxypyruvate -> 2-Oxoglutarate + O-Phospho-L-serine | cytosol | 2.6.1.52 | lcl_NC_006958_1_prot_WP_011013913_1_805 | -
Pyridoxamine kinase | ATP + Pyridoxamine -> Pyridoxamine 5'-phosphate + H+ + ADP | cytosol | 2.7.1.35 | lcl_NC_006958_1_prot_WP_011013969_1_886 | -
Pyridoxal kinase | Pyridoxal + ATP -> H+ + ADP + Pyridoxal 5'-phosphate | cytosol | 2.7.1.35 | lcl_NC_006958_1_prot_WP_011013969_1_886 | -
Pyridoxine kinase | ATP + Pyridoxine -> Pyridoxine 5'-phosphate + H+ + ADP | cytosol | 2.7.1.35 | lcl_NC_006958_1_prot_WP_011013969_1_886 | -
Threonine synthase | O-Phospho-L-homoserine + H2O -> L-Threonine + Phosphate | cytosol | 4.2.3.1 | lcl_NC_006958_1_prot_WP_011014964_1_2110 | -

Genes: lcl_NC_006958_1_prot_WP_011013969_1_886, lcl_NC_006958_1_prot_WP_011014382_1_1422, lcl_NC_006958_1_prot_WP_011015616_1_2941, lcl_NC_006958_1_prot_WP_003858119_1_764, lcl_NC_006958_1_prot_WP_011013889_1_765, lcl_NC_006958_1_prot_WP_011013913_1_805, lcl_NC_006958_1_prot_WP_011014964_1_2110